One subsystem of OptFlux repository model iCyj826, a genome-scale metabolic model of an organism that the file does not name: 7 reactions and 8 genes.
The model file names no subsystems; reactions are grouped by the subsystem or pathway that their identifiers have in BiGG, VMH, KEGG or MetaCyc, so a group may be only a fragment of its pathway.

1. Isocitrate:NADP+ oxidoreductase (decarboxylating), EC 1.1.1.42
   NADP + Isocitrate <-> 2-Oxoglutarate + CO2 + NADPH  (cytosol)
   Genes: Cyan7822_1400

2. 5-Oxoproline amidohydrolase (ATP-hydrolysing), EC 3.5.2.9
   2 H2O + ATP + 5-Oxoproline -> L-Glutamate + H+ + ADP + Phosphate  (cytosol)
   Genes: Cyan7822_3923 or Cyan7822_3919

3. L-Glutamate:L-cysteine gamma-ligase (ADP-forming), EC 6.3.2.2
   L-Glutamate + ATP + L-Cysteine -> H+ + ADP + Phosphate + gamma-Glutamylcysteine  (cytosol)
   Genes: Cyan7822_2644

4. gamma-L-Glutamyl-L-cysteine:glycine ligase (ADP-forming), EC 6.3.2.3
   ATP + Glycine + gamma-Glutamylcysteine -> H+ + ADP + Phosphate + GSH  (cytosol)
   Genes: Cyan7822_3018

5. glutathione:NADP+ oxidoreductase, EC 1.8.1.7
   NADP + 2 GSH <-> H+ + NADPH + Oxidized glutathione  (cytosol)
   Genes: Cyan7822_2068

6. membrane alanyl aminopeptidase, EC 3.4.11.2
   H2O + Cys-Gly <-> L-Cysteine + Glycine  (cytosol)
   Genes: Cyan7822_2453

7. S-adenosylmethioninamine:cadaverine 3-aminopropyltransferase, EC 2.5.1.16
   Cadaverine + S-Adenosylmethioninamine -> H+ + 5-Methylthioadenosine + Aminopropylcadaverine  (cytosol)
   Genes: Cyan7822_4834

Subsystem: Glutathione metabolism